Organism: Homo sapiens

Ligands in cell-cell communication lists:
IL16 (Pro-interleukin-16): listed by Baccin 2019 (via LIANA), CellTalkDB, Cellinker (via LIANA), EMBRACE (via LIANA), LIANA consensus, LRdb, NicheNet v2, OmniPath ligrecextra, Ramilowski 2015, iTALK; literature supported; cytokine; PMID 26198319, 32196115, 10479680

Receptor: KCND1
Protein name: A-type voltage-gated potassium channel KCND1